Organism: Clostridiaceae
Source: RegPrecise 3
Regulator type: RNA regulatory element
Genomes: Clostridium beijerincki NCIMB 8052 (8 genes); Clostridium perfringens ATCC 13124 (2 genes); Clostridium tetani E88 (2 genes); Clostridium acetobutylicum ATCC 824 (2 genes); Clostridium difficile 630 (1 genes); Clostridium phytofermentans ISDg (1 genes); Clostridium novyi NT (5 genes); Clostridium cellulolyticum H10 (1 genes); Clostridium scindens ATCC 35704 (1 genes); Clostridium sp. SS2/1 (1 genes); Clostridium bolteae ATCC BAA-613 (1 genes); Clostridium botulinum A str. ATCC 3502 (1 genes); Clostridium leptum DSM 753 (3 genes); Clostridium kluyveri DSM 555 (2 genes); Clostridium bartlettii DSM 16795 (4 genes); Clostridium butyricum 5521 (8 genes); Clostridium nexile DSM 1787 (1 genes); Clostridium hiranonis DSM 13275 (1 genes); Clostridium sp. L2-50 (1 genes)

Regulated gene orthologs, most conserved first:
- ileS (Isoleucyl-tRNA synthetase (EC 6.1.1.5)): 18 of 19 genomes (Cbei_0046, CPF_2865, CTC00261, CAC3038, CD2618, null, NT01CX_0646, Ccel_1855, CLOSCI_02632, CLOSS21_00568, CLOBOL_06015, CBO0099, CKL_3752, CLOBAR_02773, CBY_2265, CLONEX_02311, CLOHIR_01069, CLOL250_01976)
- ilvB (Acetolactate synthase large subunit (EC 2.2.1.6)): 5 of 19 genomes (Cbei_0217, NT01CX_2029, CLOLEP_00230, CLOBAR_01660, CBY_2938)
- brnQ (Branched-chain amino acid transport system carrier protein): 4 of 19 genomes (CPF_0392, CTC01868, CAC1610, NT01CX_1315)
- leuA (2-isopropylmalate synthase (EC 2.3.3.13)): 3 of 19 genomes (Cbei_0213, CLOLEP_00228, CBY_2933)
- ilvC (Ketol-acid reductoisomerase (EC 1.1.1.86)): 3 of 19 genomes (Cbei_0218, NT01CX_2028, CLOBAR_01659)
- ilvH (Acetolactate synthase small subunit (EC 2.2.1.6)): 2 of 19 genomes (Cbei_0212, CBY_2932)
- leuC (3-isopropylmalate dehydratase large subunit (EC 4.2.1.33)): 2 of 19 genomes (Cbei_0214, CBY_2934)
- leuD (3-isopropylmalate dehydratase small subunit (EC 4.2.1.33)): 2 of 19 genomes (Cbei_0215, CBY_2935)
- leuB (3-isopropylmalate dehydrogenase (EC 1.1.1.85)): 2 of 19 genomes (Cbei_0216, CBY_2936)
- ilvE (Branched-chain amino acid aminotransferase (EC 2.6.1.42)): 1 of 19 genomes (NT01CX_2030)
- ilvH1 (Acetolactate synthase small subunit (EC 2.2.1.6)): 1 of 19 genomes (CLOLEP_00229)
- ilvA (Threonine dehydratase (EC 4.3.1.19)): 1 of 19 genomes (CKL_0426)
- ilvD (Dihydroxy-acid dehydratase (EC 4.2.1.9)): 1 of 19 genomes (CBY_2937)

Regulog: T-box(Ile) - Clostridiaceae
Biological process: Amino acid metabolism
Effector: Ile-tRNA
Regulator family: RF00230
